Organism: Bos taurus
Type: enzyme
EC: 2.4.2.26
General function: Involved in acetylglucosaminyltransferase activity
Specific function: Catalyzes the first step in the biosynthesis of chondroitin sulfate, heparan sulfate and dermatan sulfate proteoglycans, such as DCN (By similarity). Transfers D-xylose from UDP-D-xylose to specific serine residues of the core protein (By similarity).

## Associated metabolites
UDP-D-Xylose; Hydroxide

## Pathways
Chondroitin sulfate biosynthesis; Glycan metabolism; Heparan sulfate biosynthesis

Protein: Xylosyltransferase 2 (gene XYLT2, UniProt Q5QQ49, BMDBP00439)